PCAF-containing ATAC complex
Organism: Homo sapiens
Complex Portal accession: CPX-1004
Also called: ADA2A-containing complex; Ada2/PCAF/Ada3 transcription activator complex; KAT2B-containing ATAC complex; ATAC complex; P-ATAC complex; Ada two A containing complex

Histone acetyl transferase complex that plays a role in regulation of transcription of a specific group of genes by increasing the decompaction of chromatin to facilitate the access of transcription factors to promoter regions. It preferentially acetylates a single residue of Histone H3 (Lys-14) and only weakly acetylates Histone H4. Recruited to the promoters of the IE (immediate early) gene FOS (P01100), FOSL1 (P15407), EGR1 (P18146). The complex also regulates the activity of non-histone targets and orchestrates mitotic progression by regulating Cyclin A degradation through acetylation.Cyclin A/CDK2 kinase is essential for correct centrosome formation and inhibits SIRT2 (Q8IXJ6) function.

Properties: KAT14 and MBIP stabilize each other and may function as a scaffold for the complex.

Gene Ontology: cis-regulatory region sequence-specific DNA binding (GO:0000987); RNA polymerase II-specific DNA-binding transcription factor binding (GO:0061629); regulation of transcription from RNA polymerase II promoter (GO:0006357); ATAC complex (GO:0140672); histone acetyltransferase activity (H3-K14 specific) (GO:0036408); regulation of embryonic development (GO:0045995); regulation of cell division (GO:0051302); regulation of cell cycle (GO:0051726); regulation of tubulin deacetylation (GO:0090043); mitotic spindle (GO:0072686); core promoter sequence-specific DNA binding (GO:0001046); regulation of transcription, DNA-templated (GO:0006355)

Components:
1. TADA2A (Transcriptional adapter 2-alpha, UniProt O75478)
2. TADA3 (Transcriptional adapter 3, UniProt O75528)
3. WDR5 (WD repeat-containing protein 5, UniProt P61964)
4. DR1 (Protein Dr1, UniProt Q01658)
5. ZZZ3 (ZZ-type zinc finger-containing protein 3, UniProt Q8IYH5)
6. KAT2B (Histone acetyltransferase KAT2B, UniProt Q92831)
7. SGF29 (SAGA-associated factor 29, UniProt Q96ES7)
8. KAT14 (Cysteine-rich protein 2-binding protein, UniProt Q9H8E8)
9. MBIP (MAP3K12-binding inhibitory protein 1, UniProt Q9NS73)
10. YEATS2 (YEATS domain-containing protein 2, UniProt Q9ULM3)

EC: 2.3.1.48
Rhea reactions: RHEA:45948
Reactome: R-HSA-3662306
hu.MAP: huMAP3_07172.1
Evidence: biological system reconstruction evidence based on inference from background scientific knowledge used in manual assertion (ECO:0005547)
References: PMID 18838386, PMID 22055187, PMID 19936620, PMID 26468280, PMID 19103755, PMID 20562830